EC 4.2.3.B67: (13E)-labda-7,13-dien-15-yl diphosphate synthase (BRENDA)

Protein in Grindelia hirsutula: A0A0H4SRM2 (i.e. Grindelia hirsutula) [Zerbe 2015]
Reaction and mechanism in Grindelia hirsutula: geranylgeranyl diphosphate = (13E)-labda-7,13-dien-15-yl diphosphate (via intermediate (13E)-labda-13-en-15-yl diphosphate, the catalytic activity of the Grindelia (13E)-labda-7,13-dien-15-yl diphosphate synthase plausibly involves the protonationinitiated bicyclization of GGPP into the intermediate labda-13-en-15-yl+ cation, followed by deprotonation of the carbocation at the endocyclic methylene at C-7, as opposed to the more common deprotonation at C-8, to yield copalyl diphosphate) [Zerbe 2015]
Natural substrates and products in Grindelia hirsutula: geranylgeranyl diphosphate -> (13E)-labda-7,13-dien-15-yl diphosphate (via intermediate labda(13E)-labda-13-en-15-yl diphosphate) [Zerbe 2015]
Substrates and products in Grindelia hirsutula: geranylgeranyl diphosphate -> (13E)-labda-7,13-dien-15-yl diphosphate ((E,E,E)-GGPP, via intermediate (13E)-labda-13-en-15-yl diphosphate) [Zerbe 2015]; GrTPS2 is a monofunctional (13E)-labda-7,13-dien-15-yl diphosphate synthase, the reaction product (13E)-labda-7,13-dien-15-yl diphosphate is verified by nuclear magnetic resonance (NMR) analysis [Zerbe 2015]
Function in Grindelia hirsutula: evolution (the enzyme is a class II diterpene synthase (diTPS, GrTPS2)) [Zerbe 2015]; metabolism ((13E)-labda-7,13-dien-15-yl diphosphate represents a key intermediate in the formation of grindelanes with GrTPS2 catalyzing the committed reaction step. Diterpenoid biosynthesis in Grindelia robusta, overview) [Zerbe 2015]; physiological function (enzyme GrTPS2 catalyzes the first committed reaction in the biosynthesis of grindelic acid and related grindelane metabolites. With the formation of (13E)-labda-7,13-dien-15-yl diphosphate, GrTPS2 adds an additional function to the portfolio of monofunctional class II diTPSs, which catalytically most closely resembles the bifunctional labda-7,13E-dien-15-ol synthase of the lycopod Selaginella moellendorffii. Grindelia robusta produces large quantities of these diterpenoids that are secreted through specialized ducts and glandular trichomes as a resinous exudate that covers the surface of the aerial parts of the plant. Among the diterpenoids, grindelic acid is the predominant metabolite and most abundant in resin with 9, 37, and 81fold higher levels as compared with flowers, leaves, and stems, respectively) [Zerbe 2015]
Source tissue in Grindelia hirsutula: flower [Zerbe 2015]; leaf [Zerbe 2015]; tissue-specific transcript abundance of GrTPS2 in leaves and flowers is accompanied by the presence of an endocyclic 7,13 double bond in (13E)-labda-7,13-dien-15-yl diphosphate. Spatial distribution of terpenoids in Grindelia robusta in extracts of roots, stems, leaves, flowers and resin from flower involucres via gas chromatography/mass spectrometry (GC/MS) analysis, tissue extract terpenoid profile, overview [Zerbe 2015]; root (despite a 60fold lower transcript abundance, GrTPS2 is also expressed in roots accompanied by the presence of trace amounts of grindelic acid, indicating that diterpenoid biosynthesis may also be active in roots of Grindelia robusta) [Zerbe 2015]
Temperature optimum in Grindelia hirsutula: 30 °C (assay at) [Zerbe 2015]
Cloning in Grindelia hirsutula: GrTPS2, phylogenetic analysis, quantitative real-time PCR expression analysis, recombinant expression of a truncated sequence of GrTPS2 (lacking the first 47 N-terminal amino acids representing the plastidial transit peptide) as His-tagged protein in Escherichia coli strain BL21DE-C41, recombinant expression of enzyme GrTPS2 in Nicotiana benthamiana via Agrobacterium tumefaciens transfection method, coexpression with the class I diTPSs GrTPS4 (ent-kaurene synthase) or GrTPS6 (manoyl oxide synthase) in Nicotiana benthamiana yielding both no detectable products [Zerbe 2015]
Purification in Grindelia hirsutula: recombinant His-tagged N-terminally truncated GrTPS2 from Escherichia coli strain BL21DE-C41 [Zerbe 2015]
Names used in Grindelia hirsutula: GrTPS2 [Zerbe 2015]; labda-7,13E-dienyl diphosphate synthase [Zerbe 2015]

References:
[Zerbe 2015] Zerbe, P.; Rodriguez, S.M.; Mafu, S.; Chiang, A.; Sandhu, H.K.; ONeil-Johnson, M.; Starks, C.M.; Bohlmann, J. Exploring diterpene metabolism in non-model species transcriptome-enabled discovery and functional characterization of labda-7,13E-dienyl diphosphate synthase from Grindelia robusta (2015), Plant J., 83, 783-793 .